Relations of Homo sapiens GARS1 in Comparative Toxicogenomics Database, through Pathway Commons
Gene-to-gene relations here were derived automatically, often by joining two papers through a shared chemical. They need not mean that one gene acts on the other.

GARS1 has its expression controlled by FGF2 [PMID 37664457]; NOG [PMID 27188386].
GARS1 has its state changed by OGA.
GARS1 is affected by 1,2-dichloroethane [PMID 37028497]; 1-chloro-2,4-dinitrobenzene; 1-nitropyrene [PMID 19041380]; 17beta-estradiol [PMID 20106945, 20823114, 36581016]; 2,3,7,8-tetrachlorodibenzodioxine [PMID 20106945, 21632981]; 4,4'-sulfonyldiphenol [PMID 34186270]; Arsenic Trioxide [PMID 20458559]; Bisphenol B [PMID 34186270]; CGP 52608 [PMID 28238834]; Delta(9)-tetrahydrocannabinol [PMID 18454173]; FR900359 [PMID 37730182]; L-ascorbic acid [PMID 19197388]; N-methyl-4-phenylpyridinium [PMID 24810058]; Resveratrol [PMID 23557933]; S-(1,2-dichlorovinyl)-L-cysteine [PMID 33725128]; acrylamide [PMID 32763439]; aflatoxin B1 [PMID 20106945, 21632981]; all-trans-retinoic acid [PMID 16140955, 33167477]; aristolochic acid A [PMID 33212167]; benzo[a]pyrene [PMID 20106945, 21715664, 27901495, 32717239]; benzo[a]pyrene diol epoxide I [PMID 20018196]; bexarotene [PMID 17178900]; bisphenol A [PMID 24909818, 25181051, 29275510, 30816183, 30903817, 34186270 and 2 more]; bucladesine [PMID 20823114]; cadmium dichloride [PMID 25596134].
GARS1 is affected by carbamazepine [PMID 24752500, 25979313]; chloroacetaldehyde [PMID 25596134]; chloropicrin [PMID 26352163]; cidofovir anhydrous [PMID 25596134]; cisplatin [PMID 25596134]; clodronic acid [PMID 25596134]; copper(II) sulfate [PMID 19549813]; cyclosporin A [PMID 20106945, 21163907, 21632981, 22147139, 25562108, 25596134 and 1 more]; diclofenac [PMID 24752500]; dioxygen [PMID 25596134]; disodium selenite [PMID 18175754]; dorsomorphin [PMID 27188386]; enzyme inhibitor [PMID 23301498]; fenofibrate [PMID 25596134]; gefitinib [PMID 16685379]; ifosfamide [PMID 25596134]; ivermectin [PMID 32959892]; lamivudine [PMID 15784690]; leflunomide [PMID 28988120]; lipopolysaccharide [PMID 31059760]; medroxyprogesterone acetate [PMID 20823114]; methylmercury chloride [PMID 28001369]; ochratoxin A [PMID 30559759]; p-chloromercuribenzoic acid [PMID 26272509, 27188386]; paracetamol [PMID 25704631, 29067470, 31059760].
GARS1 is affected by perfluorooctane-1-sulfonic acid [PMID 36864359]; perfluorooctanoic acid [PMID 26879310, 37422089]; phenobarbital [PMID 19084549, 19159669, 19482888, 30047161]; progesterone [PMID 18037150]; ribonucleotide; sodium arsenite [PMID 34032870]; sulforaphane [PMID 31838189]; sulindac sulfide [PMID 12734198]; sunitinib [PMID 31533062]; thapsigargin [PMID 22378314, 29453283, 35544339]; tunicamycin [PMID 22378314, 29453283]; urethane [PMID 28818685]; ursodeoxycholic acid [PMID 18422935]; valproic acid [PMID 17292431, 23179753, 25979313, 29154799]; zidovudine [PMID 15784690].
GARS1 is in a complex with RORA.